chlorzoxazone degradation (MetaCyc pathway; reactions matched in BKMS-react)

1. chlorzoxazone + H2O = 2-amino-5-chlorophenyl carbonate + H+
   enzyme:  (EC 3.5.2.M1)
   note: natural substrates
   ids: MetaCyc RXN-18090
2. 2-amino-5-chlorophenyl carbonate + H+ = 2-amino-5-chlorophenol + CO2
   enzyme: no enzyme assigned
   note: natural substrates
   ids: MetaCyc RXN-18091
Gene names in square brackets are Swiss-Prot proteins with that EC number.